Betaine
Danio rerio, Comparative Toxicogenomics Database, MeSH D001622

Effects on cell and tissue processes:
- [1-Methyl-4-phenyl-1,2,3,6-tetrahydropyridine affects amine metabolic process] which results in decreased abundance of Betaine, in Embryo, Nonmammalian (PMID 38925209)
- [azo rubin S affects amine metabolic process] which results in increased abundance of Betaine, in Embryo, Nonmammalian (PMID 35146542)
- nicotinamide-beta-riboside inhibits the reaction [[1-Methyl-4-phenyl-1,2,3,6-tetrahydropyridine affects amine metabolic process] which results in decreased abundance of Betaine], in Embryo, Nonmammalian (PMID 38925209)
- [mefentrifluconazole affects amino-acid betaine metabolic process] which affects the abundance of Betaine, in Liver (PMID 34999168)
- [triphenyl phosphate results in increased negative regulation of metabolic process] which results in decreased abundance of Betaine, in Embryo, Nonmammalian (PMID 31368501)
- [prothioconazole affects regulation of cellular amino acid metabolic process] which results in decreased abundance of Betaine, in Embryo, Nonmammalian (PMID 31574395)
